MNXR134320: L-Arabinono-1,5-lactone lactonohydrolase

Reaction: L-Arabino-1,5-lactone + H2O = L-arabinonate + H(+)
Mass and charge balanced.
EC numbers: 3.1.1.17 (gluconolactonase)

The same reaction in each source database:
- ModelSEED rxn01829 (L-Arabinono-1,5-lactone lactonohydrolase): H2O + L-Arabinono-1,5-lactone = H+ + L-Arabinonate
